Increase, Cell injury/death leads to Increase, Hepatic stellate cell activation
Key event relationship 68, AOP-Wiki
Upstream event: Increase, Cell injury/death
Downstream event: Increase, Hepatic stellate cell activation

Taxa (evidence): human (high), Rattus norvegicus (high), Mus musculus (high)

Part of:
- Protein Alkylation leading to Liver Fibrosis (AOP 38)
- AhR activation leading to liver fibrosis (AOP 494)

Description:
Damaged hepatocytes can lead to activation of hepatic stellate cells (HSCs) through the release of ROS, cytokines and chemokines. Engulfment of apoptotic bodies from hepatocytes results in HSC activation and induces NOX (NADPH oxidases) expression in HSCs. DNA from apoptotic hepatocytes induces toll-like receptor 9 (TLR9)-dependent changes of HSCs that are consistent with late stages of HSC differentiation (activation), with up-regulation of collagen production and inhibition of platelet derived growth factor (PDGF)-mediated chemotaxis to retain HSCs at sites of cellular apoptosis. The release of latent TGF-beta complex into the micro-environment by damaged hepatocytes is likely to be one of the first signals for adjacent HSCs leading to their activation.
[1] [2] [3] [4] [5] [6] [7] [8] [9] [10]
Damaged hepatocytes also influence liver sinusoidal endothelial cell (LSECs), which make an integral part of the hepatic reticulo-endothelial system and have a role in HSC activation. LSECs are morphologically identified by their fenestrations, which are transcytoplasmic canals arranged in sieve plates. In healthy liver, hepatocytes and HSCs maintain this phenotype of LSECs through release of vascular endothelial growth factor (VEGF). Differentiated (i.e. fenestrated) LSECs prevent HSC activation and promote reversal of activated HSC to quiescence, but LSEC lose this effect when they are de-differentiated due to liver injury. Preclinical studies have demonstrated that LSECs undergo defenestration as an early event that not only precedes liver fibrosis, but may also be permissive for it. Changes in LSEC differentiation might be an integral part of the development of fibrosis. Furthermore, in fibrosis LSECs become highly pro-inflammatory and secrete an array of cytokines and chemokines [11] [12] [13] [14] [15]
This relationship is classified as indirect as HSCs activation is partly mediated by TGF-β1 and LSECs.

Biological plausibility:
There is a functional relationship between KE 1 and KE 4 consistent with established biological knowledge. [1] [2] [3] [4] [5] [6] [7] [8] [9] [10]

Empirical evidence:
There is temporal concordance as HSC activation follows hepatic injury and there is experimental evidence for this KER. Canbay et al. could show that Fas-mediated hepatocyte injury is mechanistically linked to liver fibrogenesis. Markers of HSC activation were significantly reduced when apoptosis was prevented in Fas-deficient bile duct ligated mice. These findings (reduction of inflammation, markers of HSC activation, and collagen I expression) could be repeated by pharmacological inhibition of liver cell apoptosis using a pan-caspase inhibitor. Coulouarn et al found in a co-culture model that hepatocyte - HSC crosstalk engenders a permissive inflammatory microenvironment. [16] [17] [18]

Uncertainties and inconsistencies:
There are no inconsistencies

Quantitative understanding:
A Bayesian quantitative model predicting the probability of hepatic stellate cells (HSC) activation given the cell injury, has been developed (Durnik et al., submitted). It uses continuous variables, increasing its predictive power and precision.
The model describes a chain of events from cell injury (measured as Max ATP – ATP) to aSMA expression and then COL1A1 expression. aSMA and COL1A1 expression are both considered as markers of HSC activation, but aSMA is placed upstream of COL1A1, as suggested from the study by Rockey and colleagues (2019), and COL1A1 can be seen as a transition to the next KE (#68 “Increase, Collagen accumulation” or #1501 “Increase, Extracellular matrix deposition”) in the AOPs #38 or #494 (also depicted in the AOP network in Durnik et al., submitted).

Response-response relationship:
The variables Max ATP – ATP levels (for Cell injury), aSMA, and COL1A1 expression fold change (for HSC activation) are positively correlated, in agreement with the relationships described in the AOP-based Bayesian model. This model was built from data extracted from published studies using multicellular in vitro models. Details on the data collection and characteristics are described in the publication by Durnik and colleagues (submitted).

Time scale:
The time-scale is difficult to define precisely. The in vitro studies used by Durnik and colleagues (submitted) to elaborate the model applied exposure durations ranging from 6 to 336 hours. The influence of exposure on aSMA and COL1A1 responses, as well as the trend in gene expression as a function of exposure duration were examined. However, the data variability, and the imbalance in groups’ sizes, with a very low number of data points in some of the groups, prevents drawing definitive conclusions.

Feedback loops:
Positive feedback loops involving the TGFβ signaling pathway have been reported in the literature, but are not included in the Bayesian-based predictive model.

Taxonomic applicability:
Human: [7][18] Rat: [12] Mouse: [4]

References:
- ↑ 1.0 1.1 Roth, S., K. Michel and A.M. Gressner (1998), (Latent) transforming growth factor beta in liver parenchymal cells, its injury-dependent release, and paracrine effects on rat HSCs, Hepatology, vol. 27, no. 4, pp. 1003-1012.
- ↑ 2.0 2.1 Gressner , A.M. et al. (2002), Roles of TGF-β in hepatic fibrosis. Front Biosci, vol. 7, pp. 793-807.
- ↑ 3.0 3.1 Malhi, H. et al. (2010), Hepatocyte death: a clear and present danger, Physiol Rev, vol. 90, no. 3, pp. 1165-1194.
- ↑ 4.0 4.1 4.2 Canbay, A., S.L. Friedman and G.J. Gores (2004), Apoptosis: the nexus of liver injury and fibrosis, Hepatology, vol. 39, no. 2, pp. 273-278.
- ↑ 5.0 5.1 Orrenius, S., P. Nicotera and B. Zhivotovsky (2011), Cell death mechanisms and their implications in toxicology, Toxicol. Sci, vol. 119, no. 1, pp. 3-19.
- ↑ 6.0 6.1 Kolios, G., V. Valatas and E. Kouroumalis (2006), Role of Kupffer cells in the pathogenesis of liver disease, World J.Gastroenterol, vol. 12, no. 46, pp. 7413-7420.
- ↑ 7.0 7.1 7.2 Kisseleva T and Brenner DA, (2008), Mechanisms of Fibrogenesis, Exp Biol Med, vol. 233, no. 2, pp. 109-122.
- ↑ 8.0 8.1 Li, Jing-Ting et al. (2008), Molecular mechanism of hepatic stellate cell activation and antifibrotic therapeutic strategies, J Gastroenterol, vol. 43, no. 6, pp. 419–428.
- ↑ 9.0 9.1 Friedman, S.L. (2008), Mechanisms of Hepatic Fibrogenesis, Gastroenterology, vol. 134, no. 6, pp. 1655–1669.
- ↑ 10.0 10.1 Lee, U.E. and S.L. Friedman (2011), Mechanisms of Hepatic Fibrogenesis, Best Pract Res Clin Gastroenterol, vol. 25, no. 2, pp. 195-206.
- ↑ DeLeve, L.D. (2013), Liver sinusoidal endothelial cells and liver regeneration, J Clin Invest, vol. 123, no. 5, pp. 1861–1866.
- ↑ 12.0 12.1 Xie, G. et al. (2012), Role of differentiation of liver sinusoidal endothelial cells in progression and regression of hepatic fibrosis in rats, Gastroenterology, vol. 142, no. 4, pp. 918–927.
- ↑ Xie, G. et al. (2013), Hedgehog signalling regulates liver sinusoidal endothelial cell capillarisation, Gut, vol. 62, no. 2, pp. 299–309.
- ↑ Ding, B.S. et al. (2014), Divergent angiocrine signals from vascular niche balance liver regeneration and fibrosis, Nature, vol. 505, no. 7481, pp. 97–102.
- ↑ Connolly, M.K. et al. (2010), In hepatic fibrosis, liver sinusoidal endothelial cells acquire enhanced immunogenicity, J Immunol, vol. 185, no. 4, pp. 2200-2208.
- ↑ Canbay, A. et al. (2002), Fas enhances fibrogenesis in the bile duct ligated mouse: a link between apoptosis and fibrosis, Gastroenterology, vol. 123, no. 4, pp. 1323-1330.
- ↑ Canbay, A. et al. (2004), The caspase inhibitor IDN-6556 attenuates hepatic injury and fibrosis in the bile duct ligated mouse, J Pharmacol Exp Ther, vol. 308, no. 3, pp. 1191-1196.
- ↑ 18.0 18.1 Coulouarn, C. et al. (2012), Hepatocyte-stellate cell cross-talk in the liver engenders a permissive inflammatory micro-environment that drives progression in hepatocellular carcinoma, Cancer Res, vol. 72, no. 10, pp. 2533–2542.
-
Durnik, R et al., Towards Bayesian-based quantitative adverse outcome pathways using in vitro data from open literature and continuous variables: a case example for liver fibrosis. Submitted. Preprint available : bioRxiv 2026.04.15.718674; doi: https://doi.org/10.64898/2026.04.15.718674
-
Rockey, D. C.; Du, Q.; Shi, Z. Smooth Muscle α-Actin Deficiency Leads to Decreased Liver Fibrosis via Impaired Cytoskeletal Signaling in Hepatic Stellate Cells. Am. J. Pathol. 2019, 189 (11), 2209–2220. https://doi.org/10.1016/j.ajpath.2019.07.019.